L-proline biosynthesis in Streptococcus pneumoniae (strain ATCC BAA-255 / R6)

Class: Amino-acid biosynthesis

Sub-pathway: L-glutamate 5-semialdehyde from L-glutamate
Step 1 of 2: Glutamate 5-kinase, gene proB (spr0832), UniProt Q8DQ61, EC 2.7.2.11
  L-glutamate + ATP = L-glutamyl 5-phosphate + ADP [RHEA:14877]
  Location: Cytoplasm
  Function: Catalyzes the transfer of a phosphate group to glutamate to form L-glutamate 5-phosphate.
  Evidence for the pathway: by sequence model
Step 2 of 2: Gamma-glutamyl phosphate reductase, gene proA (spr0833), UniProt Q8DQ60, EC 1.2.1.41
  L-glutamate 5-semialdehyde + phosphate + NADP(+) = L-glutamyl 5-phosphate + NADPH + H(+) [RHEA:19541]
  Location: Cytoplasm
  Evidence for the pathway: by sequence model
